SynGO synapse annotation of Gpm6a
Organism: Rattus norvegicus
Type: Gene Ontology causal activity model
Rationale: Overexpression of M6a increases number of synapses in primary hippocampal cultures (Fig. 4). Two single nucleotide polymorphisms (F93C and I97S) impair this function (Fig.5).. Experimental description: "Dissociated neuronal cultures were prepared from rat hippocampi of embryonic day 19, as previously described (Formoso et al., 2015).". p. 96

Annotated activities:
1. activity of Gpm6a [cell-based assay, confocal microscopy, over expression analysis: PMID 27793698]
   part of: regulation of synapse organization (occurs in glutamatergic synapse (part of hippocampal formation)) [PMID 27793698]

Gene products: Gpm6a